Thiamine diphosphate biosynthesis in Campylobacter jejuni subsp. jejuni serotype O:6 (strain 81116 / NCTC 11828)

Class: Cofactor biosynthesis

Member: Phosphomethylpyrimidine synthase, gene thiC (C8J_0426), UniProt A8FKN8, EC 4.1.99.17
  5-amino-1-(5-phospho-beta-D-ribosyl)imidazole + S-adenosyl-L-methionine = 4-amino-2-methyl-5-(phosphooxymethyl)pyrimidine + CO + 5'-deoxyadenosine + formate + L-methionine + 3 H(+) [RHEA:24840]
  Cofactors: [4Fe-4S] cluster
  Evidence for the pathway: by sequence model
Member: Thiazole synthase, gene thiG (C8J_0982), UniProt A8FM94, EC 2.8.1.10
  [ThiS sulfur-carrier protein]-C-terminal-Gly-aminoethanethioate + 2-iminoacetate + 1-deoxy-D-xylulose 5-phosphate = [ThiS sulfur-carrier protein]-C-terminal Gly-Gly + 2-[(2R,5Z)-2-carboxy-4-methylthiazol-5(2H)-ylidene]ethyl phosphate + 2 H2O + H(+) [RHEA:26297]
  Location: Cytoplasm
  Function: Catalyzes the rearrangement of 1-deoxy-D-xylulose 5-phosphate (DXP) to produce the thiazole phosphate moiety of thiamine. Sulfur is provided by the thiocarboxylate moiety of the carrier protein ThiS. In vitro, sulfur can be provided by H(2)S.
  Evidence for the pathway: by sequence model

Sub-pathway: thiamine phosphate from 4-amino-2-methyl-5-diphosphomethylpyrimidine and 4-methyl-5-(2-phosphoethyl)-thiazole
Step 1 of 1: Thiamine-phosphate synthase, gene thiE (C8J_1022), UniProt A8FMD4, EC 2.5.1.3
  2-[(2R,5Z)-2-carboxy-4-methylthiazol-5(2H)-ylidene]ethyl phosphate + 4-amino-2-methyl-5-(diphosphooxymethyl)pyrimidine + 2 H(+) = thiamine phosphate + CO2 + diphosphate [RHEA:47844]
  2-(2-carboxy-4-methylthiazol-5-yl)ethyl phosphate + 4-amino-2-methyl-5-(diphosphooxymethyl)pyrimidine + 2 H(+) = thiamine phosphate + CO2 + diphosphate [RHEA:47848]
  4-methyl-5-(2-phosphooxyethyl)-thiazole + 4-amino-2-methyl-5-(diphosphooxymethyl)pyrimidine + H(+) = thiamine phosphate + diphosphate [RHEA:22328]
  Cofactors: Mg(2+)
  Function: Condenses 4-methyl-5-(beta-hydroxyethyl)thiazole monophosphate (THZ-P) and 2-methyl-4-amino-5-hydroxymethyl pyrimidine pyrophosphate (HMP-PP) to form thiamine monophosphate (TMP).
  Evidence for the pathway: by sequence model
